A biosynthetic gene cluster
Organism: Candidatus Endobugula sertula (NCBI taxon 62101)
Biosynthetic class: PKS
Locus: DQ889941.1
Annotation: completeness unknown, quality questionable.

Genes, in cluster order
- bryB (ABM63527.1; 5511 aa, + strand): BryB. predicted role: biosynthetic; domain order PKS_ER - PKS_KS(Trans-AT-KS) - Trans-AT_docking - cMT - ACP_beta - PKS_KS(Trans-AT-KS) - Trans-AT_docking - PKS_DH2 - PKS_KR - PP-binding - PKS_KS(Trans-AT-KS) - Trans-AT_docking - PKS_KR - PP-binding - PKS_KS(Trans-AT-KS) - Trans-AT_docking - ACP_beta
- bryC (ABM63528.1; 5381 aa, + strand): BryC. predicted role: biosynthetic; domain order PKS_ER - PKS_KS(Trans-AT-KS) - Trans-AT_docking - PKS_DH2 - PS - PKS_KR - PP-binding - PKS_KS(Trans-AT-KS) - Trans-AT_docking - cMT - ACP_beta - PKS_KS(Trans-AT-KS) - Trans-AT_docking - PKS_KR - PKS_PP - PKS_KS(Trans-AT-KS) - Trans-AT_docking - PP-binding
- bryX (ABM63529.1; 4393 aa, + strand): BryX. predicted role: biosynthetic; domain order GNAT - cMT - PKS_PP - PKS_KS(Trans-AT-KS) - Trans-AT_docking - PKS_DH2 - PP-binding - PKS_KS(Trans-AT-KS) - Trans-AT_docking - ACP_beta - GNAT - PKS_KS(Trans-AT-KS) - Trans-AT_docking
- bryD (ABM63530.1; 3476 aa, + strand): BryD. predicted role: biosynthetic; domain order PKS_DH2 - PKS_KR - PP-binding - PKS_KS(Trans-AT-KS) - Trans-AT_docking - PKS_KR - ACP - PKS_KS(Trans-AT-KS) - Trans-AT_docking - Condensation_LCL
- bryA (ABM63537.1; 4888 aa, + strand): BryA. predicted role: biosynthetic; domain order FkbH - PP-binding - PP-binding - PKS_KS(Trans-AT-KS) - Trans-AT_docking - PKS_KR - PP-binding - PKS_KS(Trans-AT-KS) - Trans-AT_docking - PKS_KR - ACP - PKS_KS(Trans-AT-KS) - Trans-AT_docking - ACP_beta

References: PMID 15556005, PMID 1725385

This cluster makes bryostatin (MIBiG BGC0000174).

Compounds
- bryostatin: C47H68O17, 904.4457 Da; SMILES CCC/C=C/C=C/C(=O)O[C@H]1/C(=C/C(=O)OC)/C[C@H]2C[C@@H](OC(=O)C[C@@H](C[C@@H]3CC(C([C@@](O3)(C[C@@H]4C/C(=C/C(=O)OC)/C[C@@H](O4)/C=C/C([C@@]1(O2)O)(C)C)O)(C)C)OC(=O)C)O)[C@@H](C)O; bioactivity: cytotoxic; database ids pubchem:25235992